2-methylhistamine
Gallus gallus, Comparative Toxicogenomics Database, MeSH C026259

Interactions in context:
- 2-methylhistamine binds to and results in increased activity of HRH1 protein (PMID 12065605)
